Organism: Shewanella halifaxensis HAW-EB4
Source: RegPrecise 3
Regulator type: RNA regulatory element
Size: 2 genes in 2 operons
Method: comparative genomics reconstruction; positions are relative to the first gene's start codon

Regulated operons:
- COG2119. Element: CGCCTCCGCTTCAGG... at -228 (score 43.8). Genes: COG2119 (Shal_0730): Predicted memrane protein, COG2119.
- ykoY. Element: ATGTCTGCGTTTTGG... at -192 (score 46.5). Genes: ykoY (Shal_1633): Membrane protein TerC, possibly involved in tellurium resistance.

Regulon: yybP-ykoY regulon
Regulator family: RF00080
Regulog: yybP-ykoY - Shewanellaceae
